futoquinol
Homo sapiens, Comparative Toxicogenomics Database, MeSH C549141

Effects on cell and tissue processes:
- futoquinol inhibits the reaction [Tetradecanoylphorbol Acetate results in increased positive regulation of reactive oxygen species biosynthetic process], in Neutrophils (PMID 16724856)
